Pentose and glucuronate interconversion in Xanthomonas campestris pv. campestris (strain 8004)

Class: Carbohydrate metabolism

Member: Uronate isomerase, gene uxaC (XC_4209), UniProt Q4UNX6, EC 5.3.1.12
  D-glucuronate = D-fructuronate [RHEA:13049]
  aldehydo-D-galacturonate = keto-D-tagaturonate [RHEA:27702]
  Evidence for the pathway: by sequence model
